Pathway figure: Clinical Features and Pathophysiological Mechanisms of COVID-19-associated Gastrointestinal Manifestations
Paper: Clinical Features and Pathophysiological Mechanisms of COVID-19-associated Gastrointestinal Manifestations. Abdullah Tarık Aslan, et al. Euroasian J Hepatogastroenterol. 2021 Jul-Dec;11(2):81-86. PMC8566155, F1
Possible Homo sapiens genes, matched automatically to the figure's text: TMPRSS2, ACE, CCL25, MTOR, IL17A

Caption: Proposed pathophysiological mechanisms of gastrointestinal symptoms in patients with coronavirus disease-2019 (COVID-19). Far left part demonstrates the viral entry to host cells via binding of its spike protein with ACE2 receptor in the presence of TMPRSS2. Viral invasion and ensuing direct viral cytotoxicity result in malabsorption, stimulation of both intestinal secretion and enteric nervous system. The middle part depicts consequences of accumulation of Ang II and the decrease of Ang 1–7 due to dysregulation of RAAS system. Ang II promotes proinflammatory cytokine release and tissue inflammation by binding to ATIR. The rightmost part shows the blockage of tryptophan uptake and inhibition of B0AT1/ACE2 transport pathway that is mediated by attaching of SARS-CoV-2 to ACE2 receptor. This blockage affects the activation of mTOR to mitigate the antimicrobial peptide synthesis. Disturbance in antimicrobial peptide expression leads to gut microbiota dysbiosis, and the changed intestinal flora promotes the polarization of Th17 cells. The bottom part schematizes the recruitment of CCR9 + CD4 + T cells into the small intestine that is promoted by CCL25. SARS-CoV-2, severe acute respiratory syndrome coronavirus 2; ACE, angiotensin-converting enzyme; TMPRSS2, transmembrane protease serine protease 2; Ang II, angiotensin II; Ang 1–7, angiotensin 1–7; AT1R, angiotensin type 1 receptor; AT2R, angiotensin type 2 receptor; RAAS, renin–angiotensin–aldosterone system; mTOR, mammalian target of rapamycin; CCL25, chemokine (C–C motif) ligand 25
